Organism: Escherichia coli K-12 MG1655
General function: transmembrane transport

Gene Ontology:
Function: cell; membrane; protein secretion; transmembrane transport

Protein: Uncharacterized protein YhiI (yhiI, b3487, UniProt P37626)